Pi4k2b, phosphatidylinositol 4-kinase type 2 beta (Mus musculus)

Lipid-related gene in the LIPID MAPS Proteome Database (LMP006583). Gene ID 67073. UniProt Q8CBQ5.

Synonyms: 2610042N09Rik; 4933409G22Rik
Alternate names: phosphatidylinositol 4-kinase type 2-beta; phosphatidylinositol 4-kinase type II-beta
Map Location: 5 C1 5
EC Number: 2.7.1.67
Catalytic Activity: ATP + 1-phosphatidyl-1D-myo-inositol = ADP + 1-phosphatidyl-1D-myo-inositol 4-phosphate.
Enzyme Regulation: Recruited and activated by membrane association. Binding to the microsomal membrane has been shown to enhance its activity (By similarity). {ECO:0000250}.
Function: Together with PI4K2A and the type III PI4Ks (PIK4CA and PIK4CB) it contributes to the overall PI4-kinase activity of the cell. This contribution may be especially significant in plasma membrane, endosomal and Golgi compartments. The phosphorylation of phosphatidylinositol (PI) to PI4P is the first committed step in the generation of phosphatidylinositol 4,5-bisphosphate (PIP2), a precursor of the second messenger inositol 1,4,5-trisphosphate (InsP3). Contributes to the production of InsP3 in stimulated cells and is likely to be involved in the regulation of vesicular trafficking (By similarity). {ECO:0000250}.
Similarity: Belongs to the PI3/PI4-kinase family. Type II PI4K subfamily. {ECO:0000305}.
Similarity: Contains 1 PI3K/PI4K domain. {ECO:0000305}.
Subcellular Location: Cytoplasm {ECO:0000250}. Membrane {ECO:0000250}. Note=Mostly cytoplasmic but also found associated with the plasma membrane, the Golgi and endosomes. Compared to PI4K2A, a larger fraction of PI4K2B is cytosolic due to a smaller extent of palmitoylation. Translocates to membranes where it is recruited by PDGF stimulation by a Rac-GTP-dependent mechanism (By similarity). {ECO:0000250}.
KEGG pathways: Inositol phosphate metabolism
Reactome pathways: Synthesis of PIPs at the early endosome membrane; Synthesis of PIPs at the plasma membrane
GO function: 1-phosphatidylinositol 4-kinase activity (IEA); ATP binding (IEA)
GO component: cytoplasm (IEA); membrane (IEA)
Domains: Phosphatidylinositol 3-/4-kinase, catalytic domain